Organism: Homo sapiens
Source: Exocarta, tissue

Members (28):
1. ACE, ACE2, ACTB, ADAM10, ARF6, CD24, CD274, CD63, CD81, CD9, CEACAM5, EGFR, EPCAM, FLOT1, GAPDH, HGS, HSP90AA1, HSPA1A, ITGB1, LAMP1, MUC1, NT5E, PCSK9, PDCD6IP, SDCBP, SRSF5, TSG101, TUBA1B

Category: Lung cancer cells